MYO5B (myosin VB)
Signalling relations curated in SPIKE. Organism: Homo sapiens.

- Member of: Myo (family)
- Interacts with: RAB25 (IP) [PMID 16713569]; COIL (IP) [PMID 16713569]; SMAD3 [PMID 15527767]; RAB11B (IP) [PMID 16713569]; RAB11A (IP) [PMID 16713569]; RAB11FIP2 (IP) [PMID 16713569]